Cofactor and Prosthetic Group Biosynthesis in Escherichia coli B str. REL606 (part 2 of 2)
Subsystem of iECB_1328, a genome-scale metabolic model of Escherichia coli B str. REL606. It holds 228 reactions and 180 genes.

- 3 Fumarate + Protoporphyrinogen IX -> Protoporphyrin + 3 Succinate in the cytosol. Protoporphyrinogen oxidase (anaerobic) (EC 1.3.3.4), encoded by hemG.
- 2 S-Adenosyl-L-methionine + Coproporphyrinogen III -> 2 CO2 + 2 5'-Deoxyadenosine + 2 L-Methionine + Protoporphyrinogen IX in the cytosol. Oxygen Independent coproporphyrinogen-III oxidase (EC 1.3.98.3, 1.3.99.22), encoded by hemN.
- L-Glutamate + 2-Oxo-3-hydroxy-4-phosphobutanoate <-> 2-Oxoglutarate + O-Phospho-4-hydroxy-L-threonine in the cytosol. O-Phospho-4-hydroxy-L-threonine:2-oxoglutarate aminotransferase (EC 2.6.1.52), encoded by serC.
- 2-Oxoglutarate + H+ + Isochorismate -> 2-succinyl-5-enolpyruvyl-6-hydroxy-3-cyclohexene-1-carboxylate + CO2 in the cytosol. 2-succinyl-5-enolpyruvyl-6-hydroxy-3-cyclohexene-1-carboxylate synthase (EC 2.2.1.9), encoded by menD.
- 2-succinyl-5-enolpyruvyl-6-hydroxy-3-cyclohexene-1-carboxylate -> 2-Succinyl-6-hydroxy-2,4-cyclohexadiene-1-carboxylate + Pyruvate in the cytosol. 2-succinyl-6-hydroxy-2,4-cyclohexadiene 1-carboxylate synthase (EC 4.2.99.20), encoded by yfbB.
- 2-Succinyl-6-hydroxy-2,4-cyclohexadiene-1-carboxylate -> H2O + O-Succinylbenzoate in the cytosol. O-succinylbenzoate-CoA synthase (EC 4.2.1.113), encoded by menC.
- ATP + CoA + O-Succinylbenzoate -> AMP + Diphosphate + O-Succinylbenzoyl-CoA in the cytosol. O-succinylbenzoate-CoA ligase (EC 6.2.1.26), encoded by menE.
- H+ + O-Succinylbenzoyl-CoA -> 1,4-dihydroxy-2-napthoyl-CoA + H2O in the cytosol. 1,4-dihydroxy-2-napthoyl-CoA synthase, encoded by menB.
- 1,4-dihydroxy-2-napthoyl-CoA + H2O -> CoA + 1,4-Dihydroxy-2-naphthoate + H+ in the cytosol. 1,4-dihydroxy-2-napthoyl-CoA thioesterase, encoded by ybgC.
- O-Succinylbenzoyl-CoA -> CoA + 1,4-Dihydroxy-2-naphthoate in the cytosol. Naphthoate synthase (EC 4.1.3.36), encoded by menB.
- H2O + O-Phospho-4-hydroxy-L-threonine -> 4-Hydroxy-L-threonine + Phosphate in the cytosol. 4-Hydroxy-L-threonine synthase (EC 4.2.3.1), encoded by thrC.
- 4-Hydroxy-L-threonine + ATP -> ADP + H+ + O-Phospho-4-hydroxy-L-threonine in the cytosol. 4-Hydroxy-L-threonine kinase (EC 2.7.1), encoded by thrB.
- Apoprotein + CoA -> Acyl carrier protein + H+ + Adenosine 3',5'-bisphosphate in the cytosol. Acyl-carrier protein synthase (EC 2.7.8.7), encoded by acpT or acpS.
- 5-amino-1-(5-phospho-D-ribosyl)imidazole + H2O + NAD+ -> 4-Amino-2-methyl-5-phosphomethylpyrimidine + 2 Formate + 3 H+ + NADH in the cytosol. 4-amino-2-methyl-5-phosphomethylpyrimidine synthetase, encoded by thiC.
- 4-Amino-2-methyl-5-phosphomethylpyrimidine + ATP -> 2-Methyl-4-amino-5-hydroxymethylpyrimidine diphosphate + ADP in the cytosol. Phosphomethylpyrimidine kinase (EC 2.7.4.7), encoded by thiD.
- 2-Methyl-4-amino-5-hydroxymethylpyrimidine diphosphate + H2O -> 4-Amino-2-methyl-5-phosphomethylpyrimidine + H+ + Phosphate in the cytosol. 2-Methyl-4-amino-5-hydroxymethylpyrimidine diphosphatase, encoded by cof or ymfB.
- L-Aspartate + Ubiquinone-8 -> H+ + Iminoaspartate + Ubiquinol-8 in the cytosol. L-aspartate oxidase, encoded by nadB.
- Dihydroxyacetone phosphate + Iminoaspartate -> 2 H2O + Phosphate + Quinolinate in the cytosol. Quinolinate synthase (EC 2.5.1.72), encoded by nadA.
- 2 H+ + 5-Phospho-alpha-D-ribose 1-diphosphate + Quinolinate -> CO2 + Nicotinate D-ribonucleotide + Diphosphate in the cytosol. Nicotinate-nucleotide diphosphorylase (carboxylating) (EC 2.4.2.19), encoded by nadC.
- 5,6-Dimethylbenzimidazole + Nicotinate D-ribonucleotide -> N1-(5-Phospho-alpha-D-ribosyl)-5,6-dimethylbenzimidazole + H+ + Nicotinate in the cytosol. Nicotinate-nucleotide dimethylbenzimidazole phosphoribosyltransferase (EC 2.4.2.21), encoded by cobT.
- N1-(5-Phospho-alpha-D-ribosyl)-5,6-dimethylbenzimidazole + H2O -> Phosphate + N1-(alpha-D-ribosyl)-5,6-dimethylbenzimidazole in the cytosol. Alpha-ribazole 5-phosphate phosphatase (EC 3.1.3.73), encoded by phpB.
- Adenosine-GDP-cobinamide + N1-(alpha-D-ribosyl)-5,6-dimethylbenzimidazole -> Adenosylcobalamin + GMP + H+ in the cytosol. Adenosylcobalamin 5'-phosphate synthase (EC 2.7.8.26), encoded by cobS.
- ATP + Cob(I)alamin + H+ <-> Adenosylcobalamin + Inorganic triphosphate in the cytosol. Cob(I)alamin adenosyltransferase (EC 2.5.1.17), encoded by btuR.
- ATP + Cobinamide + H+ <-> Adenosyl cobinamide + Inorganic triphosphate in the cytosol. Cobinamide adenyltransferase (EC 2.5.1.17), encoded by btuR.
- Adenosyl cobinamide + ATP -> Adenosyl cobinamide phosphate + ADP + H+ in the cytosol. Adenosyl cobinamide kinase (EC 2.7.1.156), encoded by cobU.
- Adenosyl cobinamide phosphate + GTP + H+ -> Adenosine-GDP-cobinamide + Diphosphate in the cytosol. Adenosyl cobinamide phosphate guanyltransferase (EC 2.7.7.62), encoded by cobU.
- N1-(5-Phospho-alpha-D-ribosyl)-5,6-dimethylbenzimidazole + Adenosine-GDP-cobinamide -> Adenosylcobalamin-phosphate + GMP + H+ in the cytosol. Adenosylcobalamin phosphate synthase, encoded by cobS.
- Adenosylcobalamin-phosphate [cytosol] + H2O [periplasm] -> Adenosylcobalamin [cytosol] + Phosphate [periplasm]. Adenosylcobalamin phosphate phosphatase, encoded by phpB.
- ATP + H2O + Nicotinate + 5-Phospho-alpha-D-ribose 1-diphosphate -> ADP + Nicotinate D-ribonucleotide + Phosphate + Diphosphate in the cytosol. Nicotinic acid mononucleotide pyrophosphorylase (EC 6.3.4.21), encoded by pncB.
- L-Aspartate + Menaquinone 8 -> H+ + Iminoaspartate + Menaquinol 8 in the cytosol. L-aspartate oxidase, encoded by nadB.
- L-Aspartate + Fumarate -> H+ + Iminoaspartate + Succinate in the cytosol. L-aspartate oxidase (EC 1.5.99), encoded by nadB.
- L-Aspartate + O2 -> Hydrogen peroxide + H+ + Iminoaspartate in the cytosol. L-aspartate oxidase (EC 1.4.3.16), encoded by nadB.
- L-Aspartate + H+ -> Beta-Alanine + CO2 in the cytosol. Aspartate 1-decarboxylase (EC 4.1.1.15, 4.1.1.11), encoded by panD.
- Beta-Alanine + ATP + (R)-Pantoate -> AMP + H+ + (R)-Pantothenate + Diphosphate in the cytosol. Pantothenate synthase (EC 6.3.2.1), encoded by panC.
- ATP + (R)-Pantothenate -> D-4'-Phosphopantothenate + ADP + H+ in the cytosol. Pantothenate kinase (EC 2.7.1.33), encoded by coaA.
- D-4'-Phosphopantothenate + CTP + L-Cysteine -> N-((R)-4-Phosphopantothenoyl)-L-cysteine + CMP + H+ + Diphosphate in the cytosol. Phosphopantothenate-cysteine ligase (EC 6.3.2.5), encoded by dfp.
- N-((R)-4-Phosphopantothenoyl)-L-cysteine + H+ -> CO2 + Pantetheine 4'-phosphate in the cytosol. Phosphopantothenoylcysteine decarboxylase (EC 4.1.1.36), encoded by dfp.
- ATP + H+ + Pantetheine 4'-phosphate -> Dephospho-CoA + Diphosphate in the cytosol. Pantetheine-phosphate adenylyltransferase (EC 2.7.7.3), encoded by coaD.
- ATP + Dephospho-CoA -> ADP + CoA + H+ in the cytosol. Dephospho-CoA kinase (EC 2.7.1.24), encoded by coaE.
- ATP + Dephospho-CoA -> 2'-(5''-triphosphoribosyl)-3'-dephospho-CoA + Adenine in the cytosol. Triphosphoribosyl-dephospho-CoA synthase (EC 2.4.2.52), encoded by citG.
- Chorismate -> 4-Hydroxybenzoate + Pyruvate in the cytosol. Chorismate pyruvate lyase (EC 4.1.3.40), encoded by ubiC.
- GTP + H2O -> Cyclic pyranopterin monophosphate + Diphosphate in the cytosol. Cyclic pyranopterin monophosphate synthase (EC 4.1.99.18), encoded by moaA and moaC.
- D-Ribulose 5-phosphate -> 3,4-dihydroxy-2-butanone 4-phosphate + Formate + H+ in the cytosol. 3,4-Dihydroxy-2-butanone-4-phosphate synthase (EC 4.1.99.12), encoded by ribB.
- 4-(1-D-Ribitylamino)-5-aminouracil + 3,4-dihydroxy-2-butanone 4-phosphate -> 6,7-Dimethyl-8-(1-D-ribityl)lumazine + 2 H2O + Phosphate in the cytosol. Riboflavin synthase (EC 2.5.1.9, 2.5.1.78), encoded by ribC.
- 2 6,7-Dimethyl-8-(1-D-ribityl)lumazine -> 4-(1-D-Ribitylamino)-5-aminouracil + Riboflavin in the cytosol. Riboflavin synthase (EC 2.5.1.9), encoded by ribH.
- H+ + NADPH + Riboflavin -> NADP+ + Reduced riboflavin in the cytosol. Flavin reductase (EC 1.5.1.41, 1.5.1.30), encoded by fre or (cysI and cysJ).
- H+ + NADH + Riboflavin -> NAD+ + Reduced riboflavin in the cytosol. Flavin reductase (NAD) (EC 1.5.1.41, 1.5.1.36), encoded by fre.
- ATP + Riboflavin -> ADP + FMN + H+ in the cytosol. Riboflavin kinase (EC 2.7.1.26), encoded by ribF.
- ATP + FMN + H+ -> FAD + Diphosphate in the cytosol. FMN adenylyltransferase (EC 2.7.7.2), encoded by ribF.
- FMN + H+ + NADH -> Reduced FMN + NAD+ in the cytosol. FMN reductase (EC 1.5.1.41, 1.5.1.42, 1.5.1.36, 1.5.1.39, 1.5.1.-), encoded by ssuE or fre.
- FMN + H+ + NADPH -> Reduced FMN + NADP+ in the cytosol. FMN reductase (EC 1.5.1.38, 1.5.1.39, 1.5.1.-), encoded by fre or ssuE or (cysI and cysJ).
- ATP + 1-deoxy-D-xylulose -> ADP + 1-deoxy-D-xylulose 5-phosphate + H+ in the cytosol. 1-Deoxy-D-xylulose kinase (EC 2.7.1), encoded by xylB.
- D-Erythrose 4-phosphate + H2O + NAD+ <-> 4-Phospho-D-erythronate + 2 H+ + NADH in the cytosol. Erythrose 4-phosphate dehydrogenase (EC 1.2.1.72), encoded by epd or gapA.
- 4-Phospho-D-erythronate + NAD+ <-> H+ + NADH + 2-Oxo-3-hydroxy-4-phosphobutanoate in the cytosol. Erythronate 4-phosphate (4per) dehydrogenase (EC 1.1.1.290), encoded by pdxB.
- FAD + H+ + NADH -> FADH2 + NAD+ in the cytosol. FAD reductase (EC 1.5.1.37, 1.5.1.36, 1.5.1.45), encoded by fre.
- FAD + H+ + NADPH -> FADH2 + NADP+ in the cytosol. FAD reductase (EC 1.5.1.45, 1.5.1.30), encoded by cysI and cysJ.
- 2,3-dihydroxybenzoylserine + H2O -> 2,3-Dihydroxybenzoate + L-Serine in the cytosol. 2,3-dihydroxybenzoylserine hydrolase, no gene assigned.
- 2,3-Dihydro-2,3-dihydroxybenzoate + NAD+ <-> 2,3-Dihydroxybenzoate + H+ + NADH in the cytosol. 2,3-dihydro-2,3-dihydroxybenzoate dehydrogenase (EC 1.3.1.28), encoded by entA.
- 2,3-Dihydroxybenzoate + ATP + H+ -> (2,3-Dihydroxybenzoyl)adenylate + Diphosphate in the cytosol. 2,3-dihydroxybenzoate adenylate synthase (EC 2.7.7.58), encoded by entE.
- 3 (2,3-Dihydroxybenzoyl)adenylate + 3 L-seryl-AMP -> 6 AMP + Enterochelin + 9 H+ in the cytosol. Enterochelin synthase, encoded by entD.
- ATP + H+ + L-Serine <-> Diphosphate + L-seryl-AMP in the cytosol. (L-seryl)adenylate synthase, encoded by entF.
- ATP + GDP -> AMP + H+ + Guanosine 3',5'-bis(diphosphate) in the cytosol. GDP diphosphokinase (EC 2.7.6.5), encoded by relA or spoT.
- H2O + Guanosine 3',5'-bis(diphosphate) -> GDP + Diphosphate in the cytosol. Guanosine-3',5'-bis(diphosphate) 3'-diphosphatase (EC 3.1.7.2), encoded by spoT.
- Reduced glutathione + H2O -> Cys Gly + L-Glutamate in the periplasm. Glutathione hydralase (periplasmic) (EC 3.4.19.13), encoded by ggt.
- GTP + H2O -> 2-Amino-4-hydroxy-6-(erythro-1,2,3-trihydroxypropyl)dihydropteridine triphosphate + Formate + H+ in the cytosol. GTP cyclohydrolase I (EC 3.5.4.16), encoded by folE.
- 2-Amino-4-hydroxy-6-(erythro-1,2,3-trihydroxypropyl)dihydropteridine triphosphate + H2O -> Acetaldehyde + 6-carboxy-5,6,7,8-tetrahydropterin + H+ + Inorganic triphosphate in the cytosol. 6-carboxy-5,6,7,8-tetrahydropterin synthase (EC 4.1.2.50), encoded by ygcM.
- 6-carboxy-5,6,7,8-tetrahydropterin + H+ -> 7-deaza-7-carboxyguanine + Ammonium in the cytosol. 7-deaza-7-carboxyguanine synthase (EC 4.3.99.3), no gene assigned.
- ATP + 7-deaza-7-carboxyguanine + Ammonium -> ADP + H2O + H+ + Phosphate + 7-cyano-7-carbaguanine in the cytosol. 7-cyano-7-carbaguanine synthase (EC 6.3.4.20), encoded by ybaX.
- 3 H+ + 2 NADPH + 7-cyano-7-carbaguanine -> 2 NADP+ + 7-aminomethyl-7-deazaguanine in the cytosol. 7-cyano-7-deazaguanine reductase (EC 1.7.1.13), encoded by yqcD.
- 2-Amino-4-hydroxy-6-(erythro-1,2,3-trihydroxypropyl)dihydropteridine triphosphate + H2O -> Dihydroneopterin monophosphate + H+ + Diphosphate in the cytosol. Dihydroneopterin triphosphate pyrophosphatase (EC 3.6.1.67), encoded by mutT or ntpA.
- Dihydroneopterin monophosphate + H2O -> Dihydroneopterin + Phosphate in the cytosol. Dihydroneopterin monophosphate dephosphorylase (EC 3.6.1.-), no gene assigned.
- Dihydroneopterin <-> 6-hydroxymethyl dihydropterin + Glycolaldehyde in the cytosol. Dihydroneopterin aldolase reversible (EC 4.1.2.25), encoded by ygiG.
- 6-hydroxymethyl dihydropterin + ATP -> 6-hydroxymethyl-dihydropterin pyrophosphate + AMP + H+ in the cytosol. 6-hydroxymethyl-dihydropterin pyrophosphokinase (EC 2.7.6.3), encoded by folK.
- Dihydroneopterin <-> Dihydromonapterin in the cytosol. Dihydroneopterin epimerase, encoded by ygiG.
- Dihydromonapterin + H+ + NADPH -> NADP+ + Tetrahydromonapterin in the cytosol. Dihydromonapterin reductase, encoded by ydgB.
- 2-Amino-4-hydroxy-6-(erythro-1,2,3-trihydroxypropyl)dihydropteridine triphosphate <-> Dihydromonapterin-triphosphate in the cytosol. Dihydroneopterin triphosphate 2'-epimerase (EC 5.1.99.), encoded by folX.
- GTP + 3 H2O -> 2,5-Diamino-6-(ribosylamino)-4-(3H)-pyrimidinone 5'-phosphate + Formate + 2 H+ + Diphosphate in the cytosol. GTP cyclohydrolase II (25drapp) (EC 3.5.4.25), encoded by ribA.
- 2,5-Diamino-6-(ribosylamino)-4-(3H)-pyrimidinone 5'-phosphate + H2O + H+ -> 5-Amino-6-(5'-phosphoribosylamino)uracil + Ammonium in the cytosol. Diaminohydroxyphosphoribosylaminopryrimidine deaminase (25drapp) (EC 3.5.4.26), encoded by ribD.
- 5-Amino-6-(5'-phosphoribosylamino)uracil + H+ + NADPH -> 5-Amino-6-(5'-phosphoribitylamino)uracil + NADP+ in the cytosol. 5-amino-6-(5-phosphoribosylamino)uracil reductase (EC 1.1.1.193), encoded by ribD.
- 5-Amino-6-(5'-phosphoribitylamino)uracil + H2O -> 4-(1-D-Ribitylamino)-5-aminouracil + Phosphate in the cytosol. Pyrimidine phosphatase (EC 3.1.3.104, 3.1.3.-), no gene assigned.
- ATP + GTP -> AMP + Guanosine 3'-diphosphate 5'-triphosphate + H+ in the cytosol. GTP diphosphokinase (EC 2.7.6.5), encoded by relA.
- Guanosine 3'-diphosphate 5'-triphosphate + H2O -> GTP + Diphosphate in the cytosol. Guanosine 3'-diphosphate 5'-triphosphate 3'-diphosphatase (EC 3.1.7.2), encoded by spoT.
- Guanosine 3'-diphosphate 5'-triphosphate + H2O -> H+ + Phosphate + Guanosine 3',5'-bis(diphosphate) in the cytosol. Guanosine-5'-triphosphate,3'-diphosphate diphosphatase (EC 3.6.1.40, 3.6.1.11), encoded by gppA.
- 4-Methyl-5-(2-hydroxyethyl)-thiazole + ATP -> 4-Methyl-5-(2-phosphoethyl)-thiazole + ADP + H+ in the cytosol. Hydroxyethylthiazole kinase (EC 2.7.1.50), encoded by thiM.
- 4-Amino-5-hydroxymethyl-2-methylpyrimidine + ATP -> 4-Amino-2-methyl-5-phosphomethylpyrimidine + ADP + H+ in the cytosol. Hydroxymethylpyrimidine kinase (ATP) (EC 2.7.1.49), encoded by thiD or pdxK.
- Chorismate <-> Isochorismate in the cytosol. Isochorismate synthase (EC 5.4.4.2), encoded by menF.
- H2O + Isochorismate -> 2,3-Dihydro-2,3-dihydroxybenzoate + Pyruvate in the cytosol. Isochorismatase (EC 3.3.2.1), encoded by entB.
- Chorismate -> Isochorismate in the cytosol. Isochorismate synthase (EC 5.4.4.2), encoded by entC.
- H+ + Octanoyl-ACP (n-C8:0ACP) -> Acyl carrier protein + Octanoate (protein bound) in the cytosol. Lipoyl(octanoyl) transferase, encoded by lipB.
- S-Adenosyl-L-methionine + Malonyl CoA -> S-Adenosyl-L-homocysteine + Malonyl-CoA methyl ester in the cytosol. Malonyl-CoA methyltransferase, encoded by bioC.
- H+ + Malonyl-[acyl-carrier protein] + Malonyl-CoA methyl ester -> CO2 + CoA + 3-Oxo-glutaryl-[acyl-carrier protein] methyl ester in the cytosol. 3-Oxo-glutaryl-[ACP] methyl ester synthase, encoded by fabH.
- H+ + NADPH + 3-Oxo-glutaryl-[acyl-carrier protein] methyl ester -> 3-Hydroxyglutaryl-[acyl-carrier protein] methyl ester + NADP+ in the cytosol. 3-Oxo-glutaryl-[ACP] methyl ester reductase, encoded by fabG.
- 3-Hydroxyglutaryl-[acyl-carrier protein] methyl ester -> Enoylglutaryl-[acyl-carrier protein] methyl ester + H2O in the cytosol. 3-Oxo-glutaryl-[ACP] methyl ester dehydratase (EC 4.2.1.59), encoded by fabZ.
- Enoylglutaryl-[acyl-carrier protein] methyl ester + H+ + NADPH -> Glutaryl-[acyl-carrier protein] methyl ester + NADP+ in the cytosol. Enoylglutaryl-[ACP] methyl ester reductase (EC 1.3.1.10), encoded by fabI.
- Glutaryl-[acyl-carrier protein] methyl ester + H+ + Malonyl-[acyl-carrier protein] -> Acyl carrier protein + CO2 + 3-Oxo-pimeloyl-[acyl-carrier protein] methyl ester in the cytosol. 3-Oxo-pimeloyl-[ACP] methyl ester synthase, encoded by fabB.
- H+ + NADPH + 3-Oxo-pimeloyl-[acyl-carrier protein] methyl ester -> 3-Hydroxypimeloyl-[acyl-carrier protein] methyl ester + NADP+ in the cytosol. 3-Oxo-pimeloyl-[ACP] methyl ester reductase, encoded by fabG.
- 3-Hydroxypimeloyl-[acyl-carrier protein] methyl ester -> Enoylpimeloyl-[acyl-carrier protein] methyl ester + H2O in the cytosol. 3-Oxo-pimeloyl-[ACP] methyl ester dehydratase (EC 4.2.1.59), encoded by fabZ.
- Enoylpimeloyl-[acyl-carrier protein] methyl ester + H+ + NADPH -> NADP+ + Pimeloyl-[acyl-carrier protein] methyl ester in the cytosol. Enoylpimeloyl-[ACP] methyl ester reductase (EC 1.3.1.10), encoded by fabI.
- H2O + Pimeloyl-[acyl-carrier protein] methyl ester -> Methanol + Pimeloyl-[acyl-carrier protein] in the cytosol. Pimeloyl-[ACP] methyl ester esterase (EC 3.1.1.85), encoded by bioH.
- ATP + Lipoate -> Lipoyl-AMP + Diphosphate in the cytosol. Lipoate-ATP adenylate transferase (EC 6.3.1.20, 2.7.7.63), encoded by lplA.
- Lipoyl-AMP -> AMP + Lipoate (protein bound) in the cytosol. Lipoyl-adenylate protein ligase, encoded by lplA.
- 3-Methyl-2-oxobutanoate + H2O + 5,10-Methylenetetrahydrofolate -> 2-Dehydropantoate + 5,6,7,8-Tetrahydrofolate in the cytosol. 3-methyl-2-oxobutanoate hydroxymethyltransferase (EC 2.1.2.11), encoded by panB.
- 2-Dehydropantoate + H+ + NADPH -> NADP+ + (R)-Pantoate in the cytosol. 2-dehydropantoate 2-reductase (EC 1.1.1.169), encoded by apbA or ilvC.
- ATP + NAD+ -> ADP + H+ + NADP+ in the cytosol. NAD kinase (EC 2.7.1.23), encoded by ppnK.
- H2O + NAD+ -> ADPribose + H+ + Nicotinamide in the cytosol. NAD nucleosidase (EC 3.5.1.-, 3.2.2.5, 3.2.2.6), no gene assigned.
- H2O + Nicotinamide -> Nicotinate + Ammonium in the cytosol. Nicotinamidase (EC 3.5.1.19), encoded by pncA.
- H2O + NAD+ -> AMP + 2 H+ + NMN in the cytosol. NAD diphosphatase (EC 3.6.1.22, 3.6.1.9), encoded by nudC or ligA.
- ATP + H+ + NMN -> NAD+ + Diphosphate in the cytosol. Nicotinamide-nucleotide adenylyltransferase (EC 2.7.7.18, 2.7.7.1), encoded by nadR or nadD.
- H2O + NMN -> Ammonium + Nicotinate D-ribonucleotide in the cytosol. Nicotinamide-nucleotide amidase (EC 3.5.1.42), no gene assigned.
- H2O + NMN -> H+ + Nicotinamide + Alpha-D-Ribose 5-phosphate in the cytosol. NMN nucleosidase (EC 3.2.2.14), no gene assigned.
- H2O + NADP+ -> NAD+ + Phosphate in the cytosol. NADP phosphatase (EC 3.1.3.2, 3.1.3.-, 3.1.3.1), no gene assigned.
- ATP + Deamino-NAD+ + Ammonium -> AMP + H+ + NAD+ + Diphosphate in the cytosol. NAD synthase (nh3) (EC 6.3.5.1, 6.3.1.5), encoded by nadE.
- ATP + H+ + Octanoate (n-C8:0) -> AMP + Octanoate (protein bound) + Diphosphate in the cytosol. Octanoate non-lipoylated apo domain ligase, encoded by lplA.
- S-Adenosyl-L-methionine + NADPH + L-Tyrosine -> P-Cresol + 5'-Deoxyadenosine + Dehydroglycine + H+ + L-Methionine + NADP+ in the cytosol. Tyrosine lyase (EC 4.1.99.19), encoded by thiG.
- ATP + Thiamin -> ADP + H+ + Thiamin monophosphate in the cytosol. Thiamine kinase (EC 2.7.1.89), encoded by ycfN.
- D-biotin d-sulfoxide + H+ + NADH -> Biotin + H2O + NAD+ in the cytosol. Biotin sulfoxide reductase, encoded by bisC.
- H2O + NMN -> Phosphate + N Ribosylnicotinamide in the extracellular space. Nmn hydrolysis (EC 3.1.3.5, 3.1.3.-), encoded by ygcM.
- ATP + N Ribosylnicotinamide -> ADP + H+ + NMN in the cytosol. Ribosylnicotinamide kinase (EC 2.7.1.22), encoded by nadR.
- D-biotin d-sulfoxide + H+ + NADPH -> Biotin + H2O + NADP+ in the cytosol. Biotin sulfoxide reductase (EC 1.-.-.-), encoded by bisC.